Regulon: MalR regulon
Species: Shewanella loihica PV-4
Database: RegPrecise 3
Biological process: Maltodextrin utilization
Effector: Maltose
Regulator family: LacI
Regulator locus tag: Shew_1870
Regulog: MalR - Shewanellaceae
Regulator type: Transcription factor
Regulation mode: repressor
Size: 8 genes in 4 operons
Method: comparative genomics reconstruction; positions are relative to the first gene's start codon

Regulated operons:
- malT-cga. Site: GATGAATACGTATGTAAT at -316 (score 5.6). Genes: malT (Shew_1874): Predicted maltose transporter MalT; cga (Shew_1873): Glucoamylase (EC 3.2.1.3).
- omp(Mal)-susA-amy2. Sites: ACTGCATACGTATGCAAA at -343 (score 6.2); TTTGAATACGTATGCATA at -192 (score 6.1). Genes: omp(Mal) (Shew_1888): Predicted maltose-specific TonB-dependent receptor; susA (Shew_1887): Neopullulanase (EC 3.2.1.135); amy2 (Shew_1886): Alpha-amylase (EC 3.2.1.1).
- susB. Site: GGTGAATACGTATGCAGC at -164 (score 5.9). Genes: susB (Shew_1876): Alpha-glucosidase (EC 3.2.1.20).
- malZ-glcP. Sites: TATGCATACGTATTCAAA at -311 (score 6.1); TTTGCATACGTATGCAGT at -160 (score 6.2). Genes: malZ (Shew_1889): Maltodextrin glucosidase (EC 3.2.1.20); glcP (Shew_1890): Predicted glucose transporter in maltodextrin utilization gene cluster.
